Type: synthetic organic, approved drug

Targets:
epidermal growth factor receptor [EGFR] (inhibitor, inhibition; pIC50 8.2; human; ex19del EGFR; PMID 24893891)
epidermal growth factor receptor [EGFR] (inhibitor, inhibition; pIC50 7.0; human; WT EGFR; PMID 24893891)
epidermal growth factor receptor [EGFR] (inhibitor, inhibition; pIC50 9.0; human; PMID 14684309)
epidermal growth factor receptor [EGFR] (inhibitor, inhibition; pKd 9.2; human; PMID 22037378)
OATP2B1 [SLCO2B1] (inhibitor, inhibition; pKi 6.3; human; PMID 22541068)

Ligand: erlotinib